ARGLU1-DT (Homo sapiens): relations recorded in Comparative Toxicogenomics Database

ARGLU1-DT is affected by sodium arsenite [PMID 29301061].